Novel arylbenzofuran induces cervical cancer cell apoptosis and G1/S arrest through ERK-mediated Cdk2/cyclin-A signaling pathway
A novel arylbenzofuran induces cervical cancer cell apoptosis and G1/S arrest through ERK-mediated Cdk2/cyclin-A signaling pathway. Pinghong Ming, et al. Oncotarget. 2016 Jul 5;7(27):41843-41856. PMC5173100, F8

Ary induces cervical cancer cell apoptosis through mitochondrial. Ary induces cell G1/S phase arrest though increasing phos-ERK1/2, cyclin A2, Cdk2 expression and phos-ERK1/2 nuclear translocation.

Automatic matches of the figure's words to Homo sapiens gene names (unchecked): CDK2, CCNA2, CDK6, CDK4
